# RAC1
Type: protein
Organism: Homo sapiens
Identifier: P63000
Protein name: Ras-related C3 botulinum toxin substrate 1

Targets:
1. RAC1 up-regulates MAPK14 (indirect). PMID 21712438
2. RAC1 up-regulates the activity of MAPK8 (indirect). PMID 23151663
3. RAC1 up-regulates the activity of Proliferation (phenotype) (indirect). PMID 23290138
4. RAC1 up-regulates Proliferation (phenotype) (indirect). PMID 22549160
5. RAC1 up-regulates the activity of WAVE complex (complex). PMID 27871158
6. RAC1 up-regulates the activity of ALS2 by binding. PMID 30485418
7. RAC1 up-regulates BAIAP2 by binding. PMID 11130076
8. RAC1 up-regulates the activity of BAIAP2 by binding. PMID 19171758
9. RAC1 up-regulates the activity of GIT1 by binding. PMID 39000072
10. RAC1 up-regulates MAPK8 by binding. PMID 17251915
11. RAC1 up-regulates the activity of MAPK8 by binding. PMID 22252525
12. RAC1 up-regulates MAPK9 by binding. PMID 18423204
13. RAC1 up-regulates the activity of PAK (protein family) by binding. PMID 8107774
14. RAC1 up-regulates the activity of PAK1 by binding. PMID 8107774
15. RAC1 up-regulates the activity of PAK2 by binding. PMID 8107774
16. RAC1 up-regulates the activity of ROCK1 by binding. PMID 27571105
17. RAC1 is a component of Phagocyte NADPH oxidase complex (complex). PMID 37263099
18. RAC1 up-regulates USP6 by relocalization. PMID 12612085